# N5x-N5y:*-C1a:C8x+C8x-C8x+C8x
KEGG reaction class RC00484 (atom-type changes at the reaction centre, the different atoms and the matched atoms)

## Substrate-product pairs
Nicotinate / N-Methylnicotinate
Nicotinamide / 1-Methylnicotinamide
Pyridine / N-Methylpyridinium

## Reactions
S-Adenosyl-L-methionine + Nicotinate <=> S-Adenosyl-L-homocysteine + N-Methylnicotinate (R01721)
S-Adenosyl-L-methionine + Nicotinamide + H+ <=> S-Adenosyl-L-homocysteine + 1-Methylnicotinamide (R01269)
S-Adenosyl-L-methionine + Pyridine <=> S-Adenosyl-L-homocysteine + N-Methylpyridinium (R02862)

## Pathways
Nicotinate and nicotinamide metabolism (rn00760)
Metabolic pathways (rn01100)

## Orthologs
nicotinamide N-methyltransferase [EC:2.1.1.1] (K00541)
